Zinc (part 1 of 4)
Rattus norvegicus, Comparative Toxicogenomics Database, MeSH D015032

Zinc deficiency results in decreased expression of mRNA:
- Mir100, Mir10a, Mir1224, MIR129, Mir132, Mir133b, Mir134, Mir137, Mir139, Mir142, Mir146a, Mir147, Mir150, Mir151, Mir153, Mir16-2, Mir181c, Mir184, Mir186, Mir187, Mir192, Mir196b, Mir200a, Mir204, Mir205, Mir206, Mir208a, Mir212, Mir214, Mir216a, Mir216b, Mir217, MIR218, Mir26b, Mir27b, Mir296, Mir300, Mir301b, Mir30a, Mir30e, Mir322, Mir323, Mir325, Mir328, Mir330, Mir335, Mir340, Mir342, Mir34b, Mir362, Mir365b, Mir369, Mir375, Mir378, Mir380, Mir382, Mir411, Mir431, Mir433, Mir488, Mir495, Mir496, Mir500, Mir501, Mir511, Mir539, Mir540, Mir541, Mir542, Mir544, Mir582, Mir668, Mir671, Mir759, Mir761, Mir770, Mir873, Mir874, Mir99a (PMID 22689922)
- Actn3, Aqp4, Atp2a1, Cdh16, Ckm, Coq8a, Cox6a2, Cox8b, Cryab, Csrp3, Eno3, Fxyd4, G0s2, Gpsm1, Hjv, Hrc, Klhl41, Moxd1, Mybpc1, Mybph, Myf6, Myh8, Myl1, Myl3, Nr4a3, P2rx2, Pcp4, Pgam2, Plagl1, Pygm, Ryr1, Slc15a1, Sln, Smpx, Tnni2, Tnnt3, Tpm1, Trdn, Trim54, Upk1b (PMID 19111725)
- Acaa1a, Acaa2, Adh1c, Alas1, Aox1, Apeh, Apex1, Ces1d, Cp, Cyp2c23, Cyp4a2, Cyp4b1, Ech1, Eci1, Egfr, Galt, Got1, Igfals, Igfbp1, Igfbp2, Il2, Lypla1, Nab1, Npy, P2ry2, Phyh, Por, Psme3, Rab1a, Sds, Slc27a1, Stx2, Stx4, Sult2a2, Syn2 (PMID 12672911)
- Acox1, Akr1c14, Amacr, Cel, Ces1c, Clps, Cpt1a, Cpt2, Cyp27a1, Cyp4f4, Ehhadh, Hacl1, Hadha, Hmgcr, Hsd11b2, Hsd17b2, Pgrmc1, Pnliprp1, Pnliprp2, Ppara, Slc10a1 (PMID 15671213)
- Acot7, Akr1a1, Anpep, Arg2, Atp5f1a, Atp5pd, Cyp4f1, Fxyd2, Gsta4, Gstm2, Mcpt8, Mgst1, Mt1a, Psmc3, Ptma, Rpl36al1, Slc30a2, Slc9a3 (PMID 11717422)
- Acp5, Alpl, Bglap, Ctsk, Dlx5, Fos, Igf1r, Insr, Jun, Runx2, Sp7, Tnfrsf11a (PMID 21893222)
- Atosa, Cnn1, Col1a1, Fetub, Gpld1, Lipf, Nrtn, Selenbp1, Slc6a4, Sts, Tgm2 (PMID 16140947)
- Cyp2c11, Cyp3a18, Cyp3a2 (PMID 11705462)
- Drd2, Pou1f1, Prlr (PMID 15173390)
- Gclc, Gclm (PMID 23377617)
- Ghr, Igf1 (PMID 10985758)
- Igfbp5, Pparg (PMID 20128680)
- Apobec1 (PMID 10498758)
- Cat (PMID 17726312)
- Il10 (PMID 10938463)
- Mt1a (PMID 31542844)
- Slc39a8 (PMID 20859692)

Zinc deficiency results in increased expression of mRNA:
- Actr3, Akt2, App, Asah2, Atp1a1, Ca2, Casp12, Ccl6, Cdkn1a, Ces1c, Cftr, Cttn, Cyth1, Ddit4, Dnmt3a, Egf, Eif3c, Eif4h, Fosl1, Gadd45a, Gdf15, Gja1, Hpgd, Ifit2, Ifit3, Ivl, Junb, Klk10, Mapre1, Mx2, Nampt, Ocm, Plat, Por, Ppp1r15a, Ppp2r1a, Prkx, Prss35, Ptges, Qsox1, Rhov, S100a8, S100a9, Scd, Scgb1a1, SECTM1, Serpinb3, Sftpc, Stx6, Tlr4, Tom1, Tubb3, U2af2, Xiap, Zfp36 (PMID 19111725)
- Cxcl2, Cxcl6, Cxcr4, Il1b, Mir101-2, Mir107, Mir130a, Mir142, Mir146a, Mir150, Mir151, Mir15b, Mir185, Mir18a, Mir191, Mir19a, Mir203, Mir205, Mir20a, Mir21, Mir210, Mir211, Mir214, Mir221, Mir223, Mir31, Mir324, Mir340, Mir342, Mir34a, Mir361, Mir379, Mir423, Mir425, Mir451a, Mir500, Mir532, Mir544, Mir93, Mir98, Mir99b (PMID 22689922)
- Acsl1, Atp5po, Bdkrb2, Bhmt, Clic4, Cp, Cth, Ctsh, Dio1, Fabp7, Gk, Gpr19, Gpx1, Gstt3, Gulo, Igf1, Kcnd2, Mt2, Mtarc2, Mug1, Nedd8, P4ha1, Slc27a5, Thrsp, Ugt2b (PMID 12672911)
- Akr1b15, Aspg, Blmh, Ca2, Ccnb1, Cdkn3, Eif5a, Eno1, Fkbp3, Hmgb2, Idi1, Kpna2, Krt14, Mgp, Mt1a, Npm1, Psat1, Scd, Serpinb2, Tmprss11d (PMID 16140947)
- Areg, Ccl20, Cd24, Cd3g, Cd4, Ceacam1, Cyp4b1, Fabp2, Fabp4, Max, Nme2, Pdlim1, Prdx2, Slc2a5, Spink1, Sst (PMID 11717422)
- Acly, Acox2, Acsl5, Bdh1, Gnpat (PMID 15671213)
- Calca, Slc6a4 (PMID 16413754)
- Cxcl1, Tnf (PMID 10938463)
- Cyp2c12, Cyp3a9 (PMID 11705462)
- Guca2b (PMID 11260404)
- Igfbp3 (PMID 15990634)
- Il1r1 (PMID 9649590)
- Ins1 (PMID 31542844)
- Ireb2 (PMID 24024381)
- Nos2 (PMID 9278552)
- Ptgs2 (PMID 15632379)
- Slc30a4 (PMID 12421840)
- Slc39a13 (PMID 20859692)
- Sod2 (PMID 20128680)
- Ttr (PMID 7854157)

Zinc results in increased expression of mRNA:
- Abcg1, Acacb, Acadsb, Acadvl, Aqp1, Art3, Atp2c1, Bcl2l1, Cadps, Cd36, Cdkn1a, Cebpb, Cebpd, Cpt1a, Cs, Ctsl, Cyp4b1, Ddit4, Dgat1, Eef2k, Ephx1, Fgf1, Flt1, Gata6, Gcnt1, Glul, Hmox1, Idh1, Kcnj5, Kcnj8, Klf15, Klf9, Mtus1, Myh7, Nr1d2, Pdk2, Pdk4, Pdp1, Pim3, Pkia, Pla2g4a, Plcb4, Por, Prpsap2, Ptprd, Pxk, Scn1a, Slc30a2, Sulf1, Sult1a1, Timp3, Ucp3, Xdh (PMID 17074742)
- Cacna1c, Gja1, Hspa1a, Il1a, Il6, Kcnd2, Kcnq1 (PMID 15159208)
- Alpl, Ghrl, Pmch (PMID 16413754)
- Calr, Srd5a1 (PMID 18172885)
- Mt1a (PMID 17018881)
- Mt1a (PMID 11311571)
- Mt2 (PMID 17241390)
- Mt3 (PMID 15952664)
- Slc11a2 (PMID 16614402)
- Slc30a1 (PMID 21636019)
- Slc39a10 (PMID 16804107)
- Slc39a2 (PMID 17028381)
- Sod1 (PMID 17726312)

Zinc results in decreased expression of mRNA:
- Actc1, Anxa2, Art1, Calm1, Calm3, Ccnd1, Ccnd2, Cnn3, Cox17, Cox8a, Dusp5, Ednrb, Gata4, Gja1, Hk1, Hmgcr, Hsp90aa1, Kdr, Map3k1, Mpst, Pdia6, Pdp2, Pfkfb2, Pfkl, Ppm1b, Rgs19, Slc20a1, Thbd, Tpm4, Vegfc (PMID 17074742)
- Slc30a10, Slc30a3 (PMID 22427991)
- Cyb5a (PMID 18172885)
- Slc39a10 (PMID 16804107)

Zinc deficiency results in decreased expression of protein:
- Bglap, Igf1, Igf1r, Ins1, Insr, Mitf, Runx2, Sp1, Tnfrsf11a (PMID 21893222)
- Acaa2, Aldh6a1, Fabp1, Hadh, Hmgcs2, Hsd17b10, Thrb (PMID 15671213)
- Pdcd4, Ppp2r2a, Rhobtb1, Stau2, Tpm1 (PMID 22689922)
- Ghr, Igfbp3, Igfbp4 (PMID 10985758)
- Gclc, Gclm (PMID 23377617)
- B3gat1 (PMID 18224284)
- Cnn1 (PMID 16140947)
- Csrp3 (PMID 19111725)
- Igfbp1 (PMID 12672911)
- Lhb (PMID 8613886)
- Slc30a1 (PMID 12421840)

Zinc deficiency results in increased expression of protein:
- Ager, Dnmt3a, Ppp2r1a, Ptges, Rela, S100a8, Serpinb3 (PMID 19111725)
- Ca2, Ccnb1, Hmgb2, Krt14, Mt1a (PMID 16140947)
- Cxcl6, Il1b, S100a9 (PMID 22689922)
- Guca2b, Nos2 (PMID 12514266)
- Igf1, Lep (PMID 20660286)
- Gja1 (PMID 18224284)
- Por (PMID 8069767)
- Prl (PMID 15173390)
- Ptgs2 (PMID 15632379)
- Slc1a2 (PMID 18755231)
- Slc30a4 (PMID 12421840)

Zinc affects the expression of mRNA:
- Acaa1a, Alox15, Egln3, Gabrd, Gpd2, Gpx1, Igf1r, Insr, Lcat, Pik3c3, Psmd4, Vipr2 (PMID 16413754)
- Acaca, Dgat1, Gpam, Hmgcr, Lpl, Pcyt1a (PMID 17181878)
- Mt1a, Slc30a1, Slc39a6 (PMID 15867272)
- Mt1a, Mt2 (PMID 14690761)
- Csn2 (PMID 16488129)

Zinc results in increased expression of protein:
- Aif1, Il1b, Il6, Slc6a3, Tnf (PMID 32060784)
- Heph, Slc11a2, Slc40a1 (PMID 16614402)
- Bcl2 (PMID 16799065)
- Hspa1a (PMID 16949620)
- Ptgs2 (PMID 16584753)
- Slc30a1 (PMID 15378655)
- Slc39a10 (PMID 16804107)
- Slc39a8 (PMID 22898811)
- Th (PMID 11165868)

Zinc results in decreased expression of protein:
- Casp3, Casp9, Slc18a2, Th (PMID 32060784)
- Grk1, Parp1 (PMID 16799065)
- Heph, Slc40a1 (PMID 16614402)
- Cat (PMID 22427991)
- Slc39a10 (PMID 16804107)

Zinc results in decreased activity of protein:
- Cat, Gsr, Sod2 (PMID 22127830)
- Grin2a, Grin2b (PMID 16822975)
- Ar (PMID 6323860)
- Cyp7a1 (PMID 1175606)
- Ide (PMID 24719342)
- Sod1 (PMID 15076160)

Zinc deficiency results in decreased activity of protein:
- Acp5, Ctsk (PMID 21893222)
- Cat (PMID 10381190)
- Sod1 (PMID 16413754)
- Stat3 (PMID 28086195)

Zinc deficiency results in increased expression of:
- Cybb, Mt2, Nos3, Tnf, Vcam1 (PMID 20128680)

Zinc binds to protein:
- Aspa (PMID 17194761)
- Nr3c1 (PMID 14640689)
- Shank3 (PMID 16793273)
- Snai2 (PMID 18761175)

Zinc results in increased phosphorylation of protein:
- Igf1r, Irs1 (PMID 14644152)
- Akt1 (PMID 22427991)

Zinc affects the activity of protein:
- Fasn, G6pd (PMID 17181878)
- Alad (PMID 2033469)

Zinc results in increased activity of protein:
- Glra1 (PMID 7752562)
- Slc12a5 (PMID 22441041)
- Sod1 (PMID 26967026)

Zinc deficiency results in decreased phosphorylation of protein:
- Akt1 (PMID 20660286)
- Gsk3b (PMID 21893222)

Zinc results in decreased phosphorylation of protein:
- Mapk1, Mapk3 (PMID 22427991)

Zinc deficiency results in increased activity of protein:
- Mpo (PMID 10938463)
- Sod1 (PMID 10381190)

Zinc affects the localization of protein:
- Rela (PMID 32060784)
- Slc30a1 (PMID 21636019)

Zinc deficiency affects the expression of mRNA modified form:
- Apob (PMID 10498758)

Zinc deficiency results in decreased expression of protein modified form:
- Apob (PMID 10498758)

Zinc results in increased cleavage of protein:
- Casp3 (PMID 16799065)

Zinc affects the expression of protein:
- Cat (PMID 15865262)

Zinc results in decreased secretion of protein:
- Gcg (PMID 15919803)

Zinc results in decreased degradation of protein:
- Igfbp5 (PMID 8894652)

Zinc deficiency results in increased secretion of protein:
- Ins1 (PMID 31542844)

Zinc deficiency affects the localization of protein:
- Nfe2l2 (PMID 23377617)

Zinc affects the folding of protein:
- Shank3 (PMID 16793273)

Zinc deficiency results in decreased secretion of protein:
- Sst (PMID 11842894)

Interactions in context:
- [Aluminum co-treated with Lead co-treated with Mercury co-treated with Manganese co-treated with Selenium co-treated with Zinc] results in increased activity of ACHE protein (PMID 37415728)
- [zinc chloride results in increased abundance of Zinc] inhibits the reaction [[sodium arsenite results in increased abundance of Arsenic] which results in decreased activity of ACHE protein] (PMID 29233033)
- [Zinc co-treated with Selenium co-treated with Acetylcysteine] inhibits the reaction [dimethyl mercury results in decreased activity of ACHE protein] (PMID 20688495)
- [Zinc co-treated with Vitamin E co-treated with Ascorbic Acid] inhibits the reaction [sodium arsenite results in increased activity of ACHE protein] (PMID 23619517)
- [Zinc Sulfate results in increased abundance of Zinc] inhibits the reaction [Streptozocin results in increased activity of ADA protein] (PMID 32864810)
- Zinc inhibits the reaction [Streptozocin results in increased expression of AGER mRNA] (PMID 31009641)
- Zinc inhibits the reaction [Zinc deficiency results in increased expression of AGER protein] (PMID 19111725)
- AGT protein results in increased localization of Zinc (PMID 22427991)
- N,N,N',N'-tetrakis(2-pyridylmethyl)ethylenediamine inhibits the reaction [AGT protein results in increased localization of Zinc] (PMID 22427991)
- Zinc inhibits the reaction [AGT protein results in increased phosphorylation of MAPK1 protein] (PMID 22427991)
- Zinc inhibits the reaction [AGT protein results in increased phosphorylation of MAPK3 protein] (PMID 22427991)
- Zinc promotes the reaction [AGT protein results in increased abundance of Reactive Oxygen Species] (PMID 22427991)
- Zinc promotes the reaction [AGT protein results in increased phosphorylation of AKT1 protein] (PMID 22427991)
- Zinc inhibits the reaction [1,10-phenanthroline results in decreased activity of AHR protein] (PMID 2160969)
- Zinc inhibits the reaction [Oxalic Acid results in decreased activity of AHR protein] (PMID 2160969)
- Paraquat promotes the reaction [Zinc results in increased expression of AIF1 protein] (PMID 32060784)
- Zinc promotes the reaction [Paraquat results in increased expression of AIF1 protein] (PMID 32060784)
- Zinc inhibits the reaction [Zinc deficiency results in increased expression of AKR1B8 mRNA] (PMID 16140947)
- Acetylcysteine inhibits the reaction [Zinc results in increased phosphorylation of AKT1 protein] (PMID 22427991)
- AKT1 protein promotes the reaction [[Zinc co-treated with pyrithione] results in increased phosphorylation of and results in increased activity of GSK3B protein] (PMID 17098228)
- [Zinc co-treated with pyrithione] results in increased phosphorylation of and results in increased activity of AKT1 protein (PMID 17098228)
- [Selenium co-treated with Zinc] inhibits the reaction [[Lead co-treated with Cadmium co-treated with Mercury co-treated with Arsenic] results in decreased expression of ALB protein] (PMID 37676925)
- [Zinc co-treated with Copper co-treated with Manganese co-treated with Potassium Dichromate co-treated with Nickel co-treated with Cadmium co-treated with Lead co-treated with Mercury] affects the expression of ALB protein (PMID 30090589)
- Zinc inhibits the reaction [Glyphosate results in increased expression of ALB protein] (PMID 25067936)
- Zinc inhibits the reaction [[Lead co-treated with Cadmium co-treated with Mercury co-treated with Arsenic] results in decreased expression of ALB protein] (PMID 37676925)
- [Zinc promotes the reaction [APP protein binds to APP protein]] which affects the transport of Potassium (PMID 16674922)
- Zinc inhibits the reaction [Androgens binds to AR protein] (PMID 6323860)
- [Zinc Sulfate results in increased abundance of Zinc] inhibits the reaction [Sodium Benzoate results in decreased expression of AR mRNA] (PMID 39106537)
- Zinc inhibits the reaction [Zinc deficiency results in increased expression of AREG mRNA] (PMID 19111725)
- Zinc inhibits the reaction [Zinc deficiency results in increased expression of ASPG mRNA] (PMID 16140947)
- Zinc inhibits the reaction [Zinc deficiency results in decreased expression of ATOSA mRNA] (PMID 16140947)
- Zinc inhibits the reaction [Streptozocin results in increased expression of BAX mRNA] (PMID 31009641)
- Zinc inhibits the reaction [Streptozocin results in increased expression of BAX protein] (PMID 31009641)
- 6-hydroxy-2,5,7,8-tetramethylchroman-2-carboxylic acid inhibits the reaction [Zinc results in increased expression of BCL2 protein] (PMID 16799065)
- Metipranolol inhibits the reaction [Zinc results in increased expression of BCL2 protein] (PMID 16799065)
- Zinc inhibits the reaction [Streptozocin results in decreased expression of BCL2 mRNA] (PMID 31009641)
- Zinc inhibits the reaction [Streptozocin results in decreased expression of BCL2 protein] (PMID 31009641)
- Zinc inhibits the reaction [Zinc deficiency results in increased expression of BLMH mRNA] (PMID 16140947)
- Zinc inhibits the reaction [Zinc deficiency results in increased expression of CAR2 mRNA] (PMID 16140947)
- Zinc inhibits the reaction [Zinc deficiency results in increased expression of CAR2 protein] (PMID 16140947)
- 6-hydroxy-2,5,7,8-tetramethylchroman-2-carboxylic acid inhibits the reaction [Zinc results in increased cleavage of CASP3 protein] (PMID 16799065)
- [Calcium co-treated with Zinc] affects the reaction [monoisoamyl-2,3-dimercaptosuccinate affects the reaction [sodium arsenite results in increased expression of CASP3 mRNA]] (PMID 24184500)
- [Calcium co-treated with Zinc] affects the reaction [sodium arsenite results in increased expression of CASP3 mRNA] (PMID 24184500)
- Metipranolol inhibits the reaction [Zinc results in increased cleavage of CASP3 protein] (PMID 16799065)
- Paraquat promotes the reaction [Zinc results in decreased expression of CASP3 protein] (PMID 32060784)
- [Selenium co-treated with Zinc] inhibits the reaction [[Lead co-treated with Cadmium co-treated with Mercury co-treated with Arsenic] results in increased expression of CASP3 protein] (PMID 37676925)
- [Taurine binds to Zinc] inhibits the reaction [Doxorubicin results in increased expression of CASP3 protein] (PMID 26335259)
- Zinc affects the reaction [sodium arsenite results in increased expression of CASP3 mRNA] (PMID 24184500)
- Zinc inhibits the reaction [[efavirenz co-treated with Lamivudine co-treated with Tenofovir] results in increased activity of CASP3 protein] (PMID 36309141)
- Zinc inhibits the reaction [[Lead co-treated with Cadmium co-treated with Mercury co-treated with Arsenic] results in increased expression of CASP3 protein] (PMID 37676925)
- Zinc promotes the reaction [Paraquat results in decreased expression of CASP3 protein] (PMID 32060784)
- [Zinc Sulfate results in increased abundance of Zinc] inhibits the reaction [Sodium Benzoate results in increased expression of CASP3 protein] (PMID 39106537)
- [Calcium co-treated with Zinc] affects the reaction [monoisoamyl-2,3-dimercaptosuccinate affects the reaction [sodium arsenite results in increased expression of CASP9 mRNA]] (PMID 24184500)
- Paraquat promotes the reaction [Zinc results in decreased expression of CASP9 protein] (PMID 32060784)
- Zinc affects the reaction [sodium arsenite results in increased expression of CASP9 mRNA] (PMID 24184500)
- Zinc promotes the reaction [Paraquat results in decreased expression of CASP9 protein] (PMID 32060784)
- Acetylcysteine inhibits the reaction [Zinc results in decreased expression of CAT protein] (PMID 22427991)
- [Aluminum co-treated with Lead co-treated with Mercury co-treated with Manganese co-treated with Zinc] results in decreased activity of CAT protein (PMID 37415728)
- [Calcium co-treated with Zinc] affects the reaction [monoisoamyl-2,3-dimercaptosuccinate affects the reaction [sodium arsenite results in decreased activity of CAT protein]] (PMID 24184500)
- [Calcium co-treated with Zinc] affects the reaction [sodium arsenite results in decreased activity of CAT protein] (PMID 24184500)
- [Selenium co-treated with Zinc] inhibits the reaction [[Lead co-treated with Cadmium co-treated with Mercury co-treated with Arsenic] results in decreased expression of CAT protein] (PMID 37676925)
- Zinc affects the reaction [sodium arsenite results in decreased activity of CAT protein] (PMID 24184500)
- [Zinc co-treated with Iron co-treated with Calcium] inhibits the reaction [lead acetate results in decreased expression of CAT protein] (PMID 22534743)
- [Zinc co-treated with Selenium] inhibits the reaction [Streptozocin results in decreased expression of CAT protein] (PMID 32233808)
- [Zinc co-treated with Vitamin E co-treated with Ascorbic Acid co-treated with sodium arsenite] results in increased activity of CAT protein (PMID 23619517)
- Zinc inhibits the reaction [FOXO1 protein results in increased expression of CAT protein] (PMID 22427991)
- Zinc inhibits the reaction [Indomethacin results in decreased activity of CAT protein] (PMID 12566098)
- Zinc inhibits the reaction [[Lead co-treated with Cadmium co-treated with Mercury co-treated with Arsenic] results in decreased expression of CAT protein] (PMID 37676925)
- Zinc inhibits the reaction [nickel sulfate results in increased activity of CAT protein] (PMID 15535990)
- Zinc inhibits the reaction [Streptozocin results in decreased activity of CAT protein] (PMID 31009641)
- [Zinc Sulfate results in increased abundance of Zinc] inhibits the reaction [Sodium Benzoate results in decreased activity of CAT protein] (PMID 39106537)
- [Zinc Sulfate results in increased abundance of Zinc] inhibits the reaction [Sodium Benzoate results in decreased expression of CAT protein] (PMID 36265761)
- [Zinc Sulfate results in increased abundance of Zinc] inhibits the reaction [Streptozocin results in decreased activity of CAT protein] (PMID 32864810)
- [Zinc Sulfate results in increased abundance of Zinc] which results in decreased activity of CAT protein (PMID 32864810)
- Zinc inhibits the reaction [Streptozocin results in increased expression of CCN2 protein] (PMID 19369054)
- Zinc inhibits the reaction [Zinc deficiency results in increased expression of CCNB1 mRNA] (PMID 16140947)
- Zinc inhibits the reaction [Zinc deficiency results in increased expression of CCNB1 protein] (PMID 16140947)
- [Copper deficiency co-treated with Zinc] results in increased expression of CCS (PMID 18820153)
- [SLC30A10 protein affects the abundance of Zinc] which affects the expression of CDKN1A protein (PMID 22427991)
- [SLC30A3 protein affects the abundance of Zinc] which affects the expression of CDKN1A protein (PMID 22427991)
- Zinc inhibits the reaction [Zinc deficiency results in increased expression of CDKN3 mRNA] (PMID 16140947)
- [Thymic Factor, Circulating co-treated with Zinc] results in increased activity of CEBPB protein (PMID 12639846)
- Zinc inhibits the reaction [Zinc deficiency results in decreased expression of CES1D mRNA] (PMID 16140947)
- Zinc inhibits the reaction [Zinc deficiency results in increased expression of CFTR mRNA] (PMID 19111725)
- Zinc inhibits the reaction [Zinc deficiency results in decreased expression of CNN1 mRNA] (PMID 16140947)
- Zinc inhibits the reaction [Zinc deficiency results in decreased expression of CNN1 protein] (PMID 16140947)
- Zinc inhibits the reaction [Zinc deficiency results in decreased expression of COL1A1 mRNA] (PMID 16140947)
- Zinc inhibits the reaction [Streptozocin results in increased expression of COL4A3 mRNA] (PMID 31009641)
- COMMD1 protein results in increased uptake of Zinc (PMID 25007851)
- [Zinc co-treated with Iron co-treated with Calcium] inhibits the reaction [lead acetate results in decreased expression of CP protein] (PMID 22534743)
- [Zinc co-treated with pyrithione] results in increased cleavage of CTNNB1 protein (PMID 17098228)
- Zinc deficiency results in decreased activity of and results in decreased expression of CTNNB1 protein (PMID 21893222)
- [Zinc binds to Curcumin] which affects the expression of CXCL8 mRNA (PMID 19589337)
- [Acetylcysteine co-treated with Zinc co-treated with Selenium] inhibits the reaction [dimethyl mercury results in decreased expression of CYP1A2 protein] (PMID 21424224)
- Zinc deficiency results in decreased expression of and results in decreased activity of CYP2C11 protein (PMID 11705462)
- [Methionine co-treated with Thiamine co-treated with Niacinamide co-treated with alpha-Tocopherol co-treated with Zinc] inhibits the reaction [[Isoniazid co-treated with Rifampin co-treated with Ethambutol co-treated with Pyrazinamide] results in increased expression of CYP2C23 mRNA] (PMID 27919644)
- [Acetylcysteine co-treated with Zinc co-treated with Selenium] inhibits the reaction [dimethyl mercury results in decreased expression of CYP2E1 protein] (PMID 21424224)
- [Methionine co-treated with Thiamine co-treated with Niacinamide co-treated with alpha-Tocopherol co-treated with Zinc] inhibits the reaction [[Isoniazid co-treated with Rifampin co-treated with Ethambutol co-treated with Pyrazinamide] results in increased activity of CYP2E1 protein] (PMID 27919644)
- [Methionine co-treated with Thiamine co-treated with Niacinamide co-treated with alpha-Tocopherol co-treated with Zinc] inhibits the reaction [[Isoniazid co-treated with Rifampin co-treated with Ethambutol co-treated with Pyrazinamide] results in increased expression of CYP2E1 mRNA] (PMID 27919644)
- [Methionine co-treated with Thiamine co-treated with Niacinamide co-treated with alpha-Tocopherol co-treated with Zinc] inhibits the reaction [[Isoniazid co-treated with Rifampin co-treated with Ethambutol co-treated with Pyrazinamide] results in increased expression of CYP3A2 mRNA] (PMID 27919644)
- Zinc inhibits the reaction [Zinc deficiency results in increased expression of DNMT3A mRNA] (PMID 19111725)
- Zinc inhibits the reaction [3-N-methylspiperone binds to DRD3 protein] (PMID 10215675)
- Zinc inhibits the reaction [3-N-methylspiperone binds to DRD4 protein] (PMID 10215675)
- [Taurine binds to Zinc] inhibits the reaction [Doxorubicin results in decreased expression of DUSP1 mRNA] (PMID 26335259)
- [Taurine binds to Zinc] which results in increased expression of DUSP1 mRNA (PMID 26335259)
- [Taurine binds to Zinc] which results in increased expression of DUSP1 protein (PMID 26335259)
- Zinc inhibits the reaction [Phenanthrolines inhibits the reaction [Tetradecanoylphorbol Acetate results in increased cleavage of and results in increased secretion of EGF protein]] (PMID 12947092)
- Zinc inhibits the reaction [Zinc deficiency results in increased expression of EIF5A mRNA] (PMID 16140947)
- Zinc results in increased phosphorylation of and results in increased activity of ELK1 protein (PMID 16960431)
- Zinc inhibits the reaction [Diethylhexyl Phthalate results in decreased expression of EMX1 protein] (PMID 35841924)
- Zinc inhibits the reaction [Zinc deficiency results in increased expression of ENO1 mRNA] (PMID 16140947)
- Zinc inhibits the reaction [Diethylhexyl Phthalate results in decreased expression of EOMES protein] (PMID 35841924)
- Zinc inhibits the reaction [Zinc deficiency results in decreased expression of FETUB mRNA] (PMID 16140947, 19111725)
- [Lipopolysaccharides co-treated with Thymic Factor, Circulating co-treated with Zinc] results in increased expression of FGF9 protein (PMID 12639846)
- Zinc inhibits the reaction [Zinc deficiency results in increased expression of FKBP3 mRNA] (PMID 16140947)
- Zinc inhibits the reaction [Streptozocin results in increased expression of FN1 mRNA] (PMID 31009641)
- Zinc binds to and results in increased activity of [FNTA protein binds to FNTB protein] (PMID 10673434)
- Zinc inhibits the reaction [Zinc deficiency results in decreased expression of FXYD4 mRNA] (PMID 19111725)
- Zinc inhibits the reaction [Zinc deficiency results in decreased expression of G0S2 mRNA] (PMID 19111725)
- Zinc inhibits the reaction [gamma-Aminobutyric Acid binds to and affects the activity of [GABRA1 protein binds to GABRB2 protein binds to GABRG2 protein]] (PMID 17054655)
- Zinc results in decreased activity of [GABRA1 protein binds to GABRB2 protein binds to GABRG2 protein] (PMID 17054655)
- GABRG2 protein affects the susceptibility to Zinc (PMID 10797553)
- Zinc inhibits the reaction [gamma-Aminobutyric Acid results in increased activity of GABRR3 protein] (PMID 10635063)
- Zinc inhibits the reaction [Zinc deficiency results in increased expression of GADD45A mRNA] (PMID 19111725)
- Zinc inhibits the reaction [cobaltous chloride results in increased phosphorylation of GAP43 protein] (PMID 18375950)
- Zinc inhibits the reaction [Glucose results in increased secretion of GCG protein] (PMID 15919803)
- Zinc inhibits the reaction [Pyruvic Acid results in increased secretion of GCG protein] (PMID 15919803)
- Zinc inhibits the reaction [Zinc deficiency results in increased expression of GDF15 mRNA] (PMID 19111725)
- [Zinc co-treated with Copper co-treated with Manganese co-treated with Potassium Dichromate co-treated with Nickel co-treated with Cadmium co-treated with Lead co-treated with Mercury] affects the expression of GGT1 protein (PMID 30090589)
- GH1 protein inhibits the reaction [Zinc deficiency results in decreased expression of GHR mRNA] (PMID 10985758)
- GH1 protein inhibits the reaction [Zinc deficiency results in decreased expression of GHR protein] (PMID 10985758)
- Zinc inhibits the reaction [Pentetic Acid promotes the reaction [Alitretinoin promotes the reaction [Triiodothyronine results in increased expression of GH1 mRNA]]] (PMID 10720163)
- Zinc inhibits the reaction [Pentetic Acid promotes the reaction [Alitretinoin results in increased expression of GH1 mRNA]] (PMID 10720163)
- Zinc inhibits the reaction [Pentetic Acid promotes the reaction [Tretinoin promotes the reaction [Triiodothyronine results in increased expression of GH1 mRNA]]] (PMID 10720163)
- Zinc inhibits the reaction [Pentetic Acid promotes the reaction [Tretinoin results in increased expression of GH1 mRNA]] (PMID 10720163)
- Zinc inhibits the reaction [Pentetic Acid promotes the reaction [Triiodothyronine promotes the reaction [Alitretinoin results in increased expression of GH1 mRNA]]] (PMID 10720163)
